Cyclin D1-cyclin-dependent kinase 4/6-retinoblastoma 1 pathway
CDK4/6 Inhibitor PD0332991 in Glioblastoma Treatment: Does It Have a Future?. Lisette B. W. Schröder, et al. Front Oncol. 2015;5:259. PMC4663246, F1

The cyclin D1-cyclin-dependent kinase 4/6-retinoblastoma 1 pathway. Abbreviations: M – mitosis; G1 – gap 1; S – synthesis; G2 – gap 2; Rb1 – retinoblastoma 1; CDK4/6 – cyclin-dependent kinase 4/6; cycD1 – cyclin D1; P – phosphate group.

Possible Homo sapiens genes, matched automatically to the figure's text: RB1, CDK6, CDK4
